Candidate Homo sapiens genes, from OCR of the figure and alias matching: TLR4, MYD88, STAT3, TRAF6, IRAK1, TNF, CCL3

Caption: Pervasive regulation of TLR signaling pathway by miR-146a/b family and miR-125a~99b~let-7e cluster. (A) During overt inflammation binding of LPS to TLR4 induces the expression of NF-κB pathway, that ultimately leads to the release of pro-inflammatory cytokines (including TNFα, IL-6, CCL3, and IL-12). NF-κB also positively regulates the expression of miR-146a, which operates a negative feedback control of the NF-κB-dependent inflammatory response by repressing TRAF-6 and IRAK1. (B) During the late phase of the inflammatory response, production of IL-10 induces the expression of miR-146b and miR-125a~99b~let-7e cluster, via STAT3 binding to their promoters, thus resulting into downregulation of multiple components of TLR signaling pathway.
Paper: MicroRNAs as Molecular Switches in Macrophage Activation. Graziella Curtale, et al. Front Immunol. 2019;10:799. PMC6478758, Figure 3
Pathway figure: Pervasive regulation of TLR signaling pathway by miR-146a/b family and miR-125a~99b~let-7e cluster
